MNXR148396: acyl-CoA:2-acylglycerol O-acyltransferase

Reaction: CoA + 1,2-Diacyl-sn-glycerol = 2-Acylglycerol + 2,3-Dehydroacyl-CoA
Not balanced or not checked.
Compounds:
- CoA (MNXM727276; chebi:57287), C21H32N7O16P3S, charge -4, SMILES CC(C)(COP(=O)([O-])OP(=O)([O-])OC[C@H]1O[C@@H](N2C=NC3=C2N=CN=C3N)[C@H](O)[C@@H]1OP(=O)([O-])[O-])[C@@H](O)C(=O)NCCC(=O)NCCS
- 1,2-Diacyl-sn-glycerol (MNXM738570; keggC:C00641), C5H6O5*2, charge 0, SMILES [*]C(=O)OCC(CO)OC([*])=O
- 2-Acylglycerol (MNXM734331; keggC:C02112), C4H7O4*, charge 0, SMILES [*]C(=O)OC(CO)CO
- 2,3-Dehydroacyl-CoA (MNXM741124; keggC:C00605), C24H37N7O17P3S*, charge 0, SMILES [*]/C=C/C(=O)SCCNC(=O)CCNC(=O)[C@H](O)C(C)(C)COP(=O)(O)OP(=O)(O)OC[C@H]1O[C@@H](N2C=NC3=C2N=CN=C3N)[C@H](O)[C@@H]1OP(=O)(O)O
EC numbers: 2.3.1.22 (2-acylglycerol O-acyltransferase)

The same reaction in each source database:
- KEGG R03838 (acyl-CoA:2-acylglycerol O-acyltransferase): 2,3-Dehydroacyl-CoA + 2-Acylglycerol <=> CoA + 1,2-Diacyl-sn-glycerol
